Reaction: 4-coumaroyl-CoA + L-quinate = CoA + trans-5-O-(4-coumaroyl)-D-quinate
Mass and charge balanced.
Compounds:
- 4-coumaroyl-CoA (MNXM1363815; chebi:57355), C30H38N7O18P3S, charge -4, SMILES CC(C)(COP(=O)([O-])OP(=O)([O-])OC[C@H]1O[C@@H](N2C=NC3=C2N=CN=C3N)[C@H](O)[C@@H]1OP(=O)([O-])[O-])[C@@H](O)C(=O)NCCC(=O)NCCSC(=O)C=CC1=CC=C(O)C=C1
- L-quinate (MNXM736788; chebi:29751), C7H11O6, charge -1, SMILES O=C([O-])[C@]1(O)C[C@@H](O)[C@@H](O)[C@H](O)C1
- CoA (MNXM727276; chebi:57287), C21H32N7O16P3S, charge -4, SMILES CC(C)(COP(=O)([O-])OP(=O)([O-])OC[C@H]1O[C@@H](N2C=NC3=C2N=CN=C3N)[C@H](O)[C@@H]1OP(=O)([O-])[O-])[C@@H](O)C(=O)NCCC(=O)NCCS
- trans-5-O-(4-coumaroyl)-D-quinate (MNXM733481; chebi:57575), C16H17O8, charge -1, SMILES O=C(/C=C/C1=CC=C(O)C=C1)O[C@@H]1C[C@](O)(C(=O)[O-])C[C@@H](O)[C@H]1O

The same reaction in each source database:
- SABIO-RK: 4-Coumaroyl-CoA + Quinate = Coenzyme A + p-Coumaroyl quinic acid

Names: shikimate O-hydroxycinnamoyltransferase
EC numbers: 2.3.1.133 (shikimate O-hydroxycinnamoyltransferase)
Source identifiers: SABIO-RK 15622
MetaNetX MNXR196004
